Amiloride-sensitive sodium channel subunit beta (gene SCNN1B, UniProt P51168, HMDBP09092, locus 16p12.2-p12.1); also called Beta-ENaC, Beta-NaCH, ENaCB, Epithelial Na(+) channel subunit beta, Nonvoltage-gated sodium channel 1 subunit beta, SCNEB

Organism: Homo sapiens
Location: Multi-pass membrane protein; Apical cell membrane
General function: Involved in ligand-gated sodium channel activity
Specific function: Sodium permeable non-voltage-sensitive ion channel inhibited by the diuretic amiloride. Mediates the electrodiffusion of the luminal sodium (and water, which follows osmotically) through the apical membrane of epithelial cells. Controls the reabsorption of sodium in kidney, colon, lung and sweat glands. Also plays a role in taste perception
Domains: ASC (PF00858)

Pathways:
Amiloride Action Pathway (SMP00133); Bendroflumethiazide Action Pathway (SMP00090); Blue diaper syndrome (SMP00583); Bumetanide Action Pathway (SMP00088); Chlorothiazide Action Pathway (SMP00078); Chlorthalidone Action Pathway (SMP00122); Cyclothiazide Action Pathway (SMP00103); Cystinuria (SMP00723); Eplerenone Action Pathway (SMP00135); Ethacrynic Acid Action Pathway (SMP00097); Furosemide Action Pathway (SMP00115); Glucose Transporter Defect (SGLT2) (SMP00184); Hartnup Disorder (SMP00189); Hydrochlorothiazide Action Pathway (SMP00100); Hydroflumethiazide Action Pathway (SMP00108); Iminoglycinuria (SMP00193); Indapamide Action Pathway (SMP00110); Kidney Function (SMP00483); Lysinuric Protein Intolerance (SMP00197); Lysinuric protein intolerance (LPI) (SMP00585); Methyclothiazide Action Pathway (SMP00081); Metolazone Action Pathway (SMP00105); Polythiazide Action Pathway (SMP00080); Quinethazone Action Pathway (SMP00091); Spironolactone Action Pathway (SMP00134); Torsemide Action Pathway (SMP00118); Triamterene Action Pathway (SMP00132); Trichlormethiazide Action Pathway (SMP00121)

Associated metabolites:
Sodium; Triamterene; Amiloride (PMID 12746257, 15681398, 12396248, 11882592, 15198480)

Gene Ontology:
Component: integral to membrane; intrinsic to membrane; cell part; membrane part; membrane
Function: transmembrane transporter activity; substrate-specific transmembrane transporter activity; ion transmembrane transporter activity; ion channel activity; cation channel activity; sodium channel activity; amiloride-sensitive sodium channel activity; transporter activity
Process: cation transport; ion transport; transport; establishment of localization; monovalent inorganic cation transport; sodium ion transport

References:
PMID 15489334, PMID 16959974, PMID 10493829, PMID 9169421, PMID 11244092, PMID 12167593, PMID 10404817, PMID 12107247, PMID 15853823, PMID 16207733, PMID 7490094, PMID 7762608, PMID 7550319, PMID 19017867, PMID 18507830, PMID 9813171, PMID 7954808, PMID 8524790, PMID 8601645, PMID 8589714, PMID 9674649, PMID 9626162, PMID 9794716, PMID 12714866, PMID 15483078